2,3,4,5-tetrahydropyridine-2,6-dicarboxylate N-succinyltransferase (dapD, b0166, UniProt P0A9D8); also called Tetrahydrodipicolinate N-succinyltransferase, THDP succinyltransferase, THP succinyltransferase, Tetrahydropicolinate succinylase

Organism: Escherichia coli K-12 MG1655
EC: 2.3.1.117
Location: Cytoplasm
General function: Involved in 2,3,4,5-tetrahydropyridine-2,6-dicarboxylate N-succinyltransferase activity
Specific function: Succinyl-CoA + (S)-2,3,4,5-tetrahydropyridine- 2,6-dicarboxylate + H(2)O = CoA + N-succinyl-L-2-amino-6- oxoheptanedioate

Metabolites:
(S)-2,3,4,5-tetrahydrodipicolinate; Coenzyme A; N-Succinyl-2-amino-6-ketopimelate; Succinyl-CoA; Tetrahydrodipicolinate; Water

Gene Ontology:
Component: cell part; cytoplasm; intracellular part
Function: 2,3,4,5-tetrahydropyridine-2,6-dicarboxylate N-succinyltransferase activity; acyltransferase activity; catalytic activity; N-acyltransferase activity; N-succinyltransferase activity; transferase activity; transferase activity, transferring acyl groups; transferase activity, transferring acyl groups other than amino-acyl groups
Process: aspartate family amino acid metabolic process; cellular amino acid and derivative metabolic process; cellular amino acid metabolic process; cellular metabolic process; lysine biosynthetic process; lysine biosynthetic process via diaminopimelate; lysine metabolic process; metabolic process

References:
PMID 9278503, PMID 8202364, PMID 16738553, PMID 9298646, PMID 6094577, PMID 8412694